WNT10A (wingless-type MMTV integration site family, member 10A)
Signalling relations curated in SPIKE. Organism: Homo sapiens.

Member of: WNT (family)